Dimethylallyl diphosphate biosynthesis in Escherichia coli (strain UTI89 / UPEC)

Class: Isoprenoid biosynthesis

Sub-pathway: dimethylallyl diphosphate from (2E)-4-hydroxy-3-methylbutenyl diphosphate
Step 1 of 1: 4-hydroxy-3-methylbut-2-enyl diphosphate reductase, gene ispH (UTI89_C0031), UniProt Q1RGH3, EC 1.17.7.4
  isopentenyl diphosphate + 2 oxidized [2Fe-2S]-[ferredoxin] + H2O = (2E)-4-hydroxy-3-methylbut-2-enyl diphosphate + 2 reduced [2Fe-2S]-[ferredoxin] + 2 H(+) [RHEA:24488]
  dimethylallyl diphosphate + 2 oxidized [2Fe-2S]-[ferredoxin] + H2O = (2E)-4-hydroxy-3-methylbut-2-enyl diphosphate + 2 reduced [2Fe-2S]-[ferredoxin] + 2 H(+) [RHEA:24825]
  Cofactors: [4Fe-4S] cluster
  Function: Catalyzes the conversion of 1-hydroxy-2-methyl-2-(E)-butenyl 4-diphosphate (HMBPP) into a mixture of isopentenyl diphosphate (IPP) and dimethylallyl diphosphate (DMAPP). Acts in the terminal step of the DOXP/MEP pathway for isoprenoid precursor biosynthesis.
  Evidence for the pathway: by sequence model

Sub-pathway: dimethylallyl diphosphate from isopentenyl diphosphate
Step 1 of 1: Isopentenyl-diphosphate Delta-isomerase, gene idi (UTI89_C3274), UniProt Q1R7E2, EC 5.3.3.2
  isopentenyl diphosphate = dimethylallyl diphosphate [RHEA:23284]
  Cofactors: Mg(2+), Mn(2+)
  Location: Cytoplasm
  Function: Catalyzes the 1,3-allylic rearrangement of the homoallylic substrate isopentenyl (IPP) to its highly electrophilic allylic isomer, dimethylallyl diphosphate (DMAPP).
  Evidence for the pathway: by sequence model
